Organism: Escherichia coli K-12 MG1655
Source: ECMDB

Proteins
Alpha-D-ribose 1-methylphosphonate 5-phosphate C-P lyase (phnJ, b4098, P16688); Alpha-D-ribose 1-methylphosphonate 5-triphosphate diphosphatase (phnM, b4095, P16689); Alpha-D-ribose 1-methylphosphonate 5-triphosphate synthase subunit PhnG (phnG, b4101, P16685); Alpha-D-ribose 1-methylphosphonate 5-triphosphate synthase subunit PhnH (phnH, b4100, P16686); Alpha-D-ribose 1-methylphosphonate 5-triphosphate synthase subunit PhnI (phnI, b4099, P16687); Alpha-D-ribose 1-methylphosphonate 5-triphosphate synthase subunit PhnL (phnL, b4096, P16679); Phosphoribosyl 1,2-cyclic phosphodiesterase (phnP, b4092, P16692); conserved protein (yjdM, b4108, P0AFJ1); predicted acyltransferase with acyl-CoA N-acyltransferase domain (mnaT, b1448, P76112)

Metabolites
1-Amino-propan-2-one-3-phosphate; Acetaldehyde; Acetic acid; Acetyl-CoA; Adenine; Adenosine triphosphate; Coenzyme A; Ethanolamine; Ethylphosphonate; Glufosinate; Methane; Methylphosphonate; N-Acetylphosphinothricin; Phosphate; Phosphoenolpyruvic acid; Phosphonoacetate; Pyrophosphate; Ribose 1,5-bisphosphate; Water; alpha-D-Ribose 1,2-cyclic phosphate 5-phosphate; alpha-D-Ribose 1-methylphosphonate 5-phosphate; alpha-D-Ribose 1-methylphosphonate 5-triphosphate

Reactions of these enzymes among the pathway's metabolites
1. Water <=> Ribose 1,5-bisphosphate (R10205); enzyme: Phosphoribosyl 1,2-cyclic phosphodiesterase (phnP)

Pathway: Phosphonate and phosphinate metabolism (ec00440)